The Synthetic Alpha-Helical Ion-conducting Barrel (SAHIB) Family (TC 1.D.95)
============================================================

Transporter Classification Database family. Class 1: Channels/Pores; subclass 1.D: Non-Ribosomally Synthesized Channels.

The Synthetic Alpha-Helical Ion-conducting Barrel (SAHIB) Family The fabrication of monodisperse transmembrane barrels formed from short synthetic peptides must reflect the complexity of the interactions between peptides and lipids within the hydrophobic environment of a membrane. Mahendran et al. 2017 reported the formation of a transmembrane pore through the self-assembly of 35 amino acid α-helical peptides. The design of the peptides is based on the C-terminal D4 domain of the E. coli polysaccharide transporter Wza. By using single-channel current recording, they defined discrete assembly intermediates and showed that the pore is probably formed of an α-helical barrel that contains eight D4 peptides arranged in parallel. They also showed that the peptide pore is functional and capable of conducting ions and binding blockers. Such α-heliical barrels, engineered from peptides, may find applications in nanopore technologies such as single-molecule sensing and nucleic-acid sequencing (Mahendran et al. 2017). This family is related to the pores later published and reported in TC family 1.D.158.